Organism: Drosophila melanogaster

Components:
Atg16 (UniProt B7Z0R7)
Atg12 (Autophagy protein 12-like, UniProt Q9VTU1)
Atg5 (Autophagy protein 5, UniProt Q9W3R7)

Evidence: biological system reconstruction evidence based on inference from background scientific knowledge used in manual assertion (ECO:0005547)
References: PMID 20798940

Complex: ATG12-ATG5-ATG16 complex
Complex Portal accession: CPX-2743

Essential for autophagy during nutrient deprivation, a catabolic process that sequesters undesired cellular material into autophagosomes for delivery to lysosomes for degradation. May promote autophagosome formation.

Properties: Atg5-Atg12 non-covalently links to Atg16.

Gene Ontology: Atg12-Atg5-Atg16 complex (GO:0034274); autophagy (GO:0006914); autophagosome assembly (GO:0000045)